A drug

Properties
  Formula: C19H21NS
  Exact mass: 295.1395
  Mol weight: 295.44

Efficacy
  Antidepressant

Targets
  SLC6A4 (HTT)
  SLC6A2 (NAT1)

Pathways of the targets
  Synaptic vesicle cycle (hsa04721)
  Serotonergic synapse (hsa04726)

Metabolism
  Enzyme: CYP2D6

Class
  Neuropsychiatric agent
  DG01730  Non-selective monoamine reuptake inhibitor
  DG01728  Tricyclic antidepressant
  Metabolizing enzyme substrate
  DG01644  CYP2D6 substrate

This drug is Dosulepin (INN).
KEGG drug D07872
Also called: Dothiepin; Dothep (TN)

Classification
  Anatomical Therapeutic Chemical (ATC) classification > N NERVOUS SYSTEM > N06 PSYCHOANALEPTICS > N06A ANTIDEPRESSANTS > N06AA Non-selective monoamine reuptake inhibitors > N06AA16 Dosulepin
  Drug groups > Neuropsychiatric agent > DG01730  Non-selective monoamine reuptake inhibitor > DG00940  Dosulepin
  Drug groups > Neuropsychiatric agent > DG01728  Tricyclic antidepressant > DG00940  Dosulepin
  Drug groups > Metabolizing enzyme substrate > DG01644  CYP2D6 substrate > DG00940  Dosulepin
  Target-based classification of drugs > Transporters > Solute carrier family > SLC6 > SLC6A2 (NAT1)
  Target-based classification of drugs > Transporters > Solute carrier family > SLC6 > SLC6A4 (HTT)
  Drug metabolizing enzymes and transporters [br08309.html] > Drug metabolizing enzymes

Comment
  ATC code: N06AA16
  Chemical structure group: DG00940
  Product (DG00940): D01546<JP>

Cross-references
  CAS: 113-53-1
  PubChem: 96024568
  LigandBox: D07872
  NIKKAJI: J2.890H J524.977E
